Pathway: pentose and glucuronate interconversion
Organism: Clostridium acetobutylicum (strain ATCC 824 / DSM 792 / JCM 1419 / IAM 19013 / LMG 5710 / NBRC 13948 / NRRL B-527 / VKM B-1787 / 2291 / W)

Class: Carbohydrate metabolism

Member: Altronate oxidoreductase, gene uxaB (CA_C0695), UniProt Q97L67, EC 1.1.1.58
  D-altronate + NAD(+) = keto-D-tagaturonate + NADH + H(+) [RHEA:17813]
  Evidence for the pathway: by sequence model
Member: Uronate isomerase, gene uxaC (CA_C0692), UniProt Q97L70, EC 5.3.1.12
  D-glucuronate = D-fructuronate [RHEA:13049]
  aldehydo-D-galacturonate = keto-D-tagaturonate [RHEA:27702]
  Evidence for the pathway: by sequence model
Member: Mannonate dehydratase, gene uxuA (CA_C1332), UniProt Q97JF4, EC 4.2.1.8
  D-mannonate = 2-dehydro-3-deoxy-D-gluconate + H2O [RHEA:20097]
  Cofactors: Fe(2+), Mn(2+)
  Evidence for the pathway: by sequence model
